MNXR140680: reaction in the MetaNetX namespace

Reaction: CO2 (MNXM13) + o-aminoacetophenone (MNXM727135) = (2-aminobenzoyl)acetate (MNXM162517) + H(+) (MNXM1)
Mass and charge balanced.

The same reaction in each source database:
- MetaCyc RXN-17706: (2-aminobenzoyl)acetate + H+ => 2-aminoacetophenone + CO2
- ModelSEED rxn44596: H+ + (2-aminobenzoyl)acetate = CO2 + 2-aminoacetophenone
